LldR regulon
Salmonella typhimurium LT2, RegPrecise 3

Biological process: Lactate utilization
Effector: L-lactate
Regulator family: GntR/Others
Regulator locus tag: STM3693
Regulog: LldR - Enterobacteriales
Regulator type: Transcription factor
Regulation mode: repressor (activator)
Size: 3 genes in 1 operons
Method: comparative genomics reconstruction; positions are relative to the first gene's start codon

Regulated operons:
- lldP-lldR-lldD. Sites: AATTGGCCCTACCAATT at -217 (score 6.8); TATTGGCAGGACCACTT at -91 (score 4.7). Genes: lldP (STM3692): L-lactate permease; lldR (STM3693): Lactate-responsive regulator LldR, GntR family; lldD (STM3694): L-lactate dehydrogenase.
